MNXR174792: monosaccharide-transporting ATPase

Reaction: H(+) [side 1] + ADP [side 1] + N-acetyl-D-muramate [side 1] + phosphate [side 1] = ATP [side 1] + N-acetyl-D-muramate [side 2] + H2O [side 1]
Mass and charge balanced. Transport between compartments.
EC numbers: 3.6.3.17 (Transferred entry: 7.5.2.8)

The same reaction in each source database:
- ModelSEED rxn18472 (monosaccharide-transporting ATPase; 3.6.3.17-RXN.ce.metaexp.NACMUR_NACMUR; ATP phosphohydrolase (monosaccharide-importing)): H2O [inside] + ATP [inside] + N-Acetylmuramate [outside] = ADP [inside] + Phosphate [inside] + H+ [inside] + N-Acetylmuramate [inside]
